Data on one enzyme class from the literature (BRENDA) (part 10 of 14)
Reaction: Narrow endopeptidase specificity. Cleaves Pro-Leu-Ala-Gln-Ala-/-Val-Arg-Ser-Ser-Ser in the membrane-bound, 26-kDa form of tumor necrosis factor alpha (TNFalpha). Similarly cleaves other membrane-anchored, cell-surface proteins to 'shed' the extracellular domains
Inhibitors (-) in Sus scrofa: 5-methyl-5-(2-[4-[(2-methylquinolin-4-yl)methoxy]phenyl]ethyl)pyrimidine-2,4,6(1H,3H,5H)-trione (IC50: 0.049 mM) [Duan 2006]; 5-methyl-5-(3-[4-[(2-methylquinolin-4-yl)methoxy]phenyl]-3-oxopropyl)pyrimidine-2,4,6(1H,3H,5H)-trione (IC50: 0.0008 mM) [Duan 2006]; 5-methyl-5-(3-[4-[(2-methylquinolin-4-yl)methoxy]phenyl]prop-2-en-1-yl)pyrimidine-2,4,6(1H,3H,5H)-trione (IC50: 0.011 mM) [Duan 2006]; 5-methyl-5-(3-[4-[(2-methylquinolin-4-yl)methoxy]phenyl]propyl)pyrimidine-2,4,6(1H,3H,5H)-trione (IC50: above 0.1 mM) [Duan 2006]; 5-methyl-5-[(2E)-3-[4-[(2-methylquinolin-4-yl)methoxy]phenyl]prop-2-en-1-yl]pyrimidine-2,4,6(1H,3H,5H)-trione [Duan 2006]; 5-methyl-5-[4-[(2-methylquinolin-4-yl)methoxy]benzyl]pyrimidine-2,4,6(1H,3H,5H)-trione (IC50: 0.0022 mM) [Duan 2006]; 5-methyl-5-[4-[(2-methylquinolin-4-yl)methoxy]phenoxy]pyrimidine-2,4,6(1H,3H,5H)-trione (IC50: 0.0013 mM) [Duan 2006]; N-(2-acetyl-6,8,10-trioxo-2,7,9-triazaspiro[4.5]dec-4-yl)-4-[(2-methylquinolin-4-yl)methoxy]benzamide (IC50: 0.000055 mM) [Duan 2006]; N-(8-acetyl-1,3,5-trioxo-2,4,8-triazaspiro[5.5]undec-11-yl)-4-[(2-methylquinolin-4-yl)methoxy]benzamide [Duan 2006]; N-([5-[1-(1-methylethyl)piperidin-4-yl]-2,4,6-trioxohexahydropyrimidin-5-yl]methyl)-4-[(2-methylquinolin-4-yl)methoxy]benzamide (IC50: 0.000052 mM) [Duan 2006]; N-([5-[1-(2,2-dimethylpropanoyl)piperidin-4-yl]-2,4,6-trioxohexahydropyrimidin-5-yl]methyl)-4-[(2-methylquinolin-4-yl)methoxy]benzamide (IC50: 0.000013 mM) [Duan 2006]; N-([5-[4-(1-methylethyl)piperazin-1-yl]-2,4,6-trioxohexahydropyrimidin-5-yl]methyl)-4-[(2-methylquinolin-4-yl)methoxy]benzamide (IC50: 0.000007 mM) [Duan 2006]; N-([5-[4-(2,2-dimethylpropanoyl)piperazin-1-yl]-2,4,6-trioxohexahydropyrimidin-5-yl]methyl)-4-[(2-methylquinolin-4-yl)methoxy]benzamide (IC50: 0.000029 mM) [Duan 2006]; N-([5-[4-(5-amino-8-carbamimidamido-4-oxooctyl)piperazin-1-yl]-2,4,6-trioxohexahydropyrimidin-5-yl]methyl)-4-[(2-methylquinolin-4-yl)methoxy]benzamide [Duan 2006]; N-[(5-benzyl-2,4,6-trioxohexahydropyrimidin-5-yl)methyl]-4-[(2-methylquinolin-4-yl)methoxy]benzamide (IC50: 0.000018 mM) [Duan 2006]; N-[(5-ethyl-2,4,6-trioxohexahydropyrimidin-5-yl)methyl]-4-[(2-methylquinolin-4-yl)methoxy]benzamide (IC50: 0.000016 mM) [Duan 2006]; N-[2-(2,2-dimethylpropanoyl)-6,8,10-trioxo-2,7,9-triazaspiro[4.5]dec-4-yl]-4-[(2-methylquinolin-4-yl)methoxy]benzamide (IC50: 0.000111 mM) [Duan 2006]; N-[4-[(2-methylquinolin-4-yl)methoxy]phenyl]-2-(5-methyl-2,4,6-trioxohexahydropyrimidin-5-yl)acetamide (IC50: 0.012 mM) [Duan 2006]
Inhibitors (-) in Sus scrofa: N-[4-[(2-methylquinolin-4-yl)methoxy]phenyl]-3-(5-methyl-2,4,6-trioxohexahydropyrimidin-5-yl)propanamide [Duan 2006]; N-[[5-(1-methylethyl)-2,4,6-trioxohexahydropyrimidin-5-yl]methyl]-4-[(2-methylquinolin-4-yl)methoxy]benzamide (IC50: 0.000019 mM) [Duan 2006]; N-[[5-(1-methylpiperidin-4-yl)-2,4,6-trioxohexahydropyrimidin-5-yl]methyl]-4-[(2-methylquinolin-4-yl)methoxy]benzamide (IC50: 0.000057 mM) [Duan 2006]; N-[[5-(4-acetylpiperazin-1-yl)-2,4,6-trioxohexahydropyrimidin-5-yl]methyl]-4-[(2-methylquinolin-4-yl)methoxy]benzamide (IC50: 0.000005 mM) [Duan 2006]; N-[[5-(4-benzylpiperazin-1-yl)-2,4,6-trioxohexahydropyrimidin-5-yl]methyl]-4-[(2-methylquinolin-4-yl)methoxy]benzamide (IC50: 0.000014 mM) [Duan 2006]; N-[[5-(4-ethynylpiperazin-1-yl)-2,4,6-trioxohexahydropyrimidin-5-yl]methyl]-4-[(2-methylquinolin-4-yl)methoxy]benzamide (IC50: 0.000062 mM) [Duan 2006]; N-[[5-(4-methylpiperazin-1-yl)-2,4,6-trioxohexahydropyrimidin-5-yl]methyl]-4-[(2-methylquinolin-4-yl)methoxy]benzamide (IC50: 0.000058 mM) [Duan 2006]; tert-butyl (5-[[([4-[(2-methylquinolin-4-yl)methoxy]phenyl]carbonyl)amino]methyl]-2,4,6-trioxohexahydropyrimidin-5-yl)carbamate (IC50: 0.000013 mM) [Duan 2006]; tert-butyl 11-[([4-[(2-methylquinolin-4-yl)methoxy]phenyl]carbonyl)amino]-1,3,5-trioxo-2,4,8-triazaspiro[5.5]undecane-8-carboxylate [Duan 2006]; tert-butyl 4-(5-[[([4-[(2-methylquinolin-4-yl)methoxy]phenyl]carbonyl)amino]methyl]-2,4,6-trioxohexahydropyrimidin-5-yl)piperidine-1-carboxylate (IC50: 0.000047 mM) [Duan 2006]; tert-butyl 4-[([4-[(2-methylquinolin-4-yl)methoxy]phenyl]carbonyl)amino]-6,8,10-trioxo-2,7,9-triazaspiro[4.5]decane-2-carboxylate (IC50: 0.000128 mM) [Duan 2006]; (5R,6R)-N-[4-[(2-methylquinolin-4-yl)methoxy]phenyl]-2,4-dioxo-1,3-diazaspiro[4.4]nonane-6-carboxamide [Sheppeck 2007]; (5R,6S)-N-[4-[(2-methylquinolin-4-yl)methoxy]phenyl]-2,4-dioxo-1,3-diazaspiro[4.4]nonane-6-carboxamide [Sheppeck 2007]; (5S,6R)-N-[4-[(2-methylquinolin-4-yl)methoxy]phenyl]-2,4-dioxo-1,3-diazaspiro[4.5]decane-6-carboxamide [Sheppeck 2007]; 13-[(4R)-2,5-dioxoimidazolidin-4-yl]-N-[4-[(2-methylquinolin-4-yl)methoxy]phenyl]tridecanamide [Sheppeck 2007]; 2-[(5R,6R)-2,4-dioxo-1,3-diazaspiro[4.4]non-6-yl]-N-[4-[(2-methylquinolin-4-yl)methoxy]phenyl]acetamide [Sheppeck 2007]; 2-[(5R,6S)-2,4-dioxo-1,3-diazaspiro[4.4]non-6-yl]-N-[4-[(2-methylquinolin-4-yl)methoxy]phenyl]acetamide [Sheppeck 2007]; 7-(1-methyl-2,5-dioxoimidazolidin-4-yl)-N-[4-[(2-methylquinolin-4-yl)methoxy]phenyl]heptanamide [Sheppeck 2007]
Inhibitors (-) in Sus scrofa: 7-(2,5-dioxoimidazolidin-4-yl)-N-[4-[(2-methylquinolin-4-yl)methoxy]phenyl]heptanamide [Sheppeck 2007]; 7-(3-methyl-2,5-dioxoimidazolidin-4-yl)-N-[4-[(2-methylquinolin-4-yl)methoxy]phenyl]heptanamide [Sheppeck 2007]; 7-[(4R)-2,5-dioxoimidazolidin-4-yl]-N-[4-[(2-methylquinolin-4-yl)methoxy]phenyl]heptanamide [Sheppeck 2007]; 7-[(4S)-2,5-dioxoimidazolidin-4-yl]-N-[4-[(2-methylquinolin-4-yl)methoxy]phenyl]heptanamide [Sheppeck 2007]; N-[(4-methyl-2,5-dioxoimidazolidin-4-yl)methyl]-4-[(2-methylquinolin-4-yl)methoxy]benzamide [Sheppeck 2007]; N-[(5R,6R)-2,4-dioxo-1,3-diazaspiro[4.4]non-6-yl]-4-[(2-methylquinolin-4-yl)methoxy]benzamide [Sheppeck 2007]; N-[(5R,6R)-2,4-dioxo-1,3-diazaspiro[4.5]dec-6-yl]-4-[(2-methylquinolin-4-yl)methoxy]benzamide [Sheppeck 2007]; N-[(5R,6S)-2,4-dioxo-1,3-diazaspiro[4.4]non-6-yl]-4-[(2-methylquinolin-4-yl)methoxy]benzamide [Sheppeck 2007]; N-[(5R,9R)-2,4-dioxo-1,3,7-triazaspiro[4.4]non-9-yl]-4-[(2-methylquinolin-4-yl)methoxy]benzamide [Sheppeck 2007]; N-[(5R,9R)-7-(2-methylpropanoyl)-2,4-dioxo-1,3,7-triazaspiro[4.4]non-9-yl]-4-[(2-methylquinolin-4-yl)methoxy]benzamide [Sheppeck 2007]; N-[1-(2,5-dioxoimidazolidin-4-yl)ethyl]-4-[(2-methylquinolin-4-yl)methoxy]benzamide [Sheppeck 2007]; N-[[(4R)-2,5-dioxoimidazolidin-4-yl]methyl]-4-[(2-methylquinolin-4-yl)methoxy]benzamide [Sheppeck 2007]; tert-butyl (5R,9R)-9-[([4-[(2-methylquinolin-4-yl)methoxy]phenyl]carbonyl)amino]-2,4-dioxo-1,3,7-triazaspiro[4.4]nonane-7-carboxylate [Sheppeck 2007]; (3R,4R)-4-([[4-(1,3-dihydrofuro[3,4-b]quinolin-9-ylmethyl)phenyl]carbonyl]amino)-N-hydroxytetrahydro-2H-pyran-3-carboxamide [Chen 2007]; (3R,4R)-4-([[4-(2,3-dihydro-1H-cyclopenta[b]quinolin-9-ylmethyl)phenyl]carbonyl]amino)-N-hydroxytetrahydro-2H-pyran-3-carboxamide [Chen 2007]; (3R,4R)-4-([[4-(2,3-dihydrofuro[2,3-b]quinolin-4-ylmethyl)phenyl]carbonyl]amino)-N-hydroxytetrahydro-2H-pyran-3-carboxamide [Chen 2007]; (3R,4R)-4-[([4-[(2,3-dimethylquinolin-4-yl)methyl]phenyl]carbonyl)amino]-N-hydroxytetrahydro-2H-pyran-3-carboxamide [Chen 2007]; (3R,4R)-4-[([4-[(2-cyclopropylquinolin-4-yl)methyl]phenyl]carbonyl)amino]-N-hydroxytetrahydro-2H-pyran-3-carboxamide [Chen 2007]; (3R,4R)-4-[([4-[(2-ethylquinolin-4-yl)methyl]phenyl]carbonyl)amino]-N-hydroxytetrahydro-2H-pyran-3-carboxamide [Chen 2007]; (3R,4R)-4-[([4-[(3-ethyl-2-methylquinolin-4-yl)methyl]phenyl]carbonyl)amino]-N-hydroxytetrahydro-2H-pyran-3-carboxamide [Chen 2007]; (3R,4R)-4-[[(4-[[2-(dimethylamino)quinolin-4-yl]methyl]phenyl)carbonyl]amino]-N-hydroxytetrahydro-2H-pyran-3-carboxamide [Chen 2007]
Inhibitors (-) in Sus scrofa: (3R,4R)-N-hydroxy-4-[([4-[(2-morpholin-4-ylquinolin-4-yl)methyl]phenyl]carbonyl)amino]tetrahydro-2H-pyran-3-carboxamide [Chen 2007]; (3R,4R)-N-hydroxy-4-[([4-[(3-methylquinolin-4-yl)methyl]phenyl]carbonyl)amino]tetrahydro-2H-pyran-3-carboxamide [Chen 2007]; (3R,4R)-N-hydroxy-4-[[(4-[[2-(1-methylethyl)quinolin-4-yl]methyl]phenyl)carbonyl]amino]tetrahydro-2H-pyran-3-carboxamide [Chen 2007]; (3R,4R)-N-hydroxy-4-[[(4-[[2-(trifluoromethyl)quinolin-4-yl]methyl]phenyl)carbonyl]amino]tetrahydro-2H-pyran-3-carboxamide [Chen 2007]; (3S,4S)-1-(2,2-dimethylpropanoyl)-N-hydroxy-4-[([4-[(2-methylquinolin-4-yl)methyl]phenyl]carbonyl)amino]pyrrolidine-3-carboxamide [Chen 2007]; (3S,4S)-1-(2,2-dimethylpropyl)-N-hydroxy-4-[([4-[(2-methylquinolin-4-yl)methyl]phenyl]carbonyl)amino]pyrrolidine-3-carboxamide [Chen 2007]; (3S,4S)-1-(butylsulfonyl)-N-hydroxy-4-[([4-[(2-methylquinolin-4-yl)methyl]phenyl]carbonyl)amino]pyrrolidine-3-carboxamide [Chen 2007]; (3S,4S)-1-but-2-yn-1-yl-N-hydroxy-4-[([4-[(2-methylquinolin-4-yl)methyl]phenyl]carbonyl)amino]pyrrolidine-3-carboxamide [Chen 2007]; (3S,4S)-N-hydroxy-1-(2-methylpropyl)-4-[([4-[(2-methylquinolin-4-yl)methyl]phenyl]carbonyl)amino]pyrrolidine-3-carboxamide [Chen 2007]; (3S,4S)-N-hydroxy-1-methyl-4-[([4-[(2-methylquinolin-4-yl)methyl]phenyl]carbonyl)amino]pyrrolidine-3-carboxamide [Chen 2007]; (3S,4S)-N-hydroxy-4-[([4-[(2-methylquinolin-4-yl)methyl]phenyl]carbonyl)amino]-1-prop-2-yn-1-ylpyrrolidine-3-carboxamide [Chen 2007]; (3S,4S)-N-hydroxy-4-[([4-[(2-methylquinolin-4-yl)methyl]phenyl]carbonyl)amino]pyrrolidine-3-carboxamide [Chen 2007]; (3S,4S)-N-hydroxy-4-[([4-[(2-methylquinolin-4-yl)oxy]phenyl]carbonyl)amino]pyrrolidine-3-carboxamide [Chen 2007]; methyl (3S,4S)-3-(hydroxycarbamoyl)-4-[([4-[(2-methylquinolin-4-yl)methyl]phenyl]carbonyl)amino]pyrrolidine-1-carboxylate [Chen 2007]; N-hydroxy-4-[([4-[(2-methylquinolin-4-yl)methyl]phenyl]carbonyl)amino]tetrahydro-2H-pyran-3-carboxamide [Chen 2007]; N-[1-[2-(hydroxyamino)-2-oxoethyl]cyclohexyl]-4-[(2-methylquinolin-4-yl)methyl]benzamide [Chen 2007]; N-[2-(hydroxycarbamoyl)cyclopentyl]-4-[(2-methylquinolin-4-yl)methyl]benzamide [Chen 2007]; N-[4-[2-(hydroxyamino)-2-oxoethyl]tetrahydrofuran-3-yl]-4-[(2-methylquinolin-4-yl)methyl]benzamide [Chen 2007]; tert-butyl (3S,4S)-3-(hydroxycarbamoyl)-4-[([4-[(2-methylquinolin-4-yl)methyl]phenyl]carbonyl)amino]pyrrolidine-1-carboxylate [Chen 2007]; tert-butyl (3S,4S)-3-(hydroxycarbamoyl)-4-[([4-[(2-methylquinolin-4-yl)oxy]phenyl]carbonyl)amino]pyrrolidine-1-carboxylate [Chen 2007]
Inhibitors (-) in Sus scrofa: (3R,4S)-N-hydroxy-4-[([4-[(2-methylquinolin-4-yl)methoxy]phenyl]carbonyl)amino]tetrahydrofuran-3-carboxamide [Ott 2008]; (3S,4S)-1-(furan-2-ylmethyl)-N-hydroxy-4-[([4-[(2-methylquinolin-4-yl)methoxy]phenyl]carbonyl)amino]pyrrolidine-3-carboxamide [Ott 2008]; (3S,4S)-1-acetyl-N-hydroxy-4-[([4-[(2-methylquinolin-4-yl)methoxy]phenyl]carbonyl)amino]pyrrolidine-3-carboxamide [Ott 2008]; (3S,4S)-1-cyclobutyl-N-hydroxy-4-[([4-[(2-methylquinolin-4-yl)methoxy]phenyl]carbonyl)amino]pyrrolidine-3-carboxamide [Ott 2008]; (3S,4S)-N-hydroxy-1-(1-methylethyl)-4-[([4-[(2-methylquinolin-4-yl)methoxy]phenyl]carbonyl)amino]pyrrolidine-3-carboxamide [Ott 2008]; (3S,4S)-N-hydroxy-1-(2-methylprop-2-en-1-yl)-4-[([4-[(2-methylquinolin-4-yl)methoxy]phenyl]carbonyl)amino]pyrrolidine-3-carboxamide [Ott 2008]; (3S,4S)-N-hydroxy-1-(2-methylpropanoyl)-4-[([4-[(2-methylquinolin-4-yl)methoxy]phenyl]carbonyl)amino]pyrrolidine-3-carboxamide [Ott 2008]; (3S,4S)-N-hydroxy-1-(2-methylpropyl)-4-[([4-[(2-methylquinolin-4-yl)methoxy]phenyl]carbonyl)amino]pyrrolidine-3-carboxamide [Ott 2008]; (3S,4S)-N-hydroxy-1-methyl-4-[([4-[(2-methylquinolin-4-yl)methoxy]phenyl]carbonyl)amino]pyrrolidine-3-carboxamide [Ott 2008]; (3S,4S)-N-hydroxy-4-[([4-[(2-methylquinolin-4-yl)methoxy]phenyl]carbonyl)amino]-1-phenylpyrrolidine-3-carboxamide [Ott 2008]; (3S,4S)-N-hydroxy-4-[([4-[(2-methylquinolin-4-yl)methoxy]phenyl]carbonyl)amino]-1-prop-2-en-1-ylpyrrolidine-3-carboxamide [Ott 2008]; (3S,4S)-N-hydroxy-4-[([4-[(2-methylquinolin-4-yl)methoxy]phenyl]carbonyl)amino]pyrrolidine-3-carboxamide [Ott 2008]; (5R,7S,8R)-N-hydroxy-8-[([4-[(2-methylquinolin-4-yl)methoxy]phenyl]carbonyl)amino]-1-oxaspiro[4.4]nonane-7-carboxamide [Ott 2008]; (5S,6S)-N-hydroxy-5-[([4-[(2-methylquinolin-4-yl)methoxy]phenyl]carbonyl)amino]-2,3,5,6-tetrahydro-4aH-cyclopenta[b][1,4]dioxine-6-carboxamide [Ott 2008]; (5S,7S,8R)-N-hydroxy-8-[([4-[(2-methylquinolin-4-yl)methoxy]phenyl]carbonyl)amino]-1-oxaspiro[4.4]nonane-7-carboxamide [Ott 2008]; (7S,8R)-N-hydroxy-8-[([4-[(2-methylquinolin-4-yl)methoxy]phenyl]carbonyl)amino]-1,4-dioxaspiro[4.4]nonane-7-carboxamide [Ott 2008]; 1-methylethyl (3S,4S)-3-(hydroxycarbamoyl)-4-[([4-[(2-methylquinolin-4-yl)methoxy]phenyl]carbonyl)amino]pyrrolidine-1-carboxylate [Ott 2008]; methyl (3S,4S)-3-(hydroxycarbamoyl)-4-[([4-[(2-methylquinolin-4-yl)methoxy]phenyl]carbonyl)amino]pyrrolidine-1-carboxylate [Ott 2008]; N-[(1R,2S)-2-(hydroxycarbamoyl)-4-oxocyclopentyl]-4-[(2-methylquinolin-4-yl)methoxy]benzamide [Ott 2008]
Inhibitors (-) in Sus scrofa: N-[(1R,2S)-4,4-difluoro-2-(hydroxycarbamoyl)cyclopentyl]-4-[(2-methylquinolin-4-yl)methoxy]benzamide [Ott 2008]; N-[(1R,2S)-4-aziridin-1-yl-2-(hydroxycarbamoyl)cyclopentyl]-4-[(2-methylquinolin-4-yl)methoxy]benzamide [Ott 2008]; N-[(1R,2S)-4-hydroxy-2-(hydroxycarbamoyl)cyclopentyl]-4-[(2-methylquinolin-4-yl)methoxy]benzamide [Ott 2008]; (3R,4R)-N-hydroxy-4-[([4-[(2-methylquinolin-4-yl)methoxy]phenyl]carbonyl)amino]tetrahydro-2H-pyran-3-carboxamide [Duan 2008]; (3R,4S)-N-hydroxy-3-[([4-[(2-methylquinolin-4-yl)methoxy]phenyl]carbonyl)amino]piperidine-4-carboxamide [Duan 2008]; (3S,4R)-N-hydroxy-4-[([4-[(2-methylquinolin-4-yl)methoxy]phenyl]carbonyl)amino]piperidine-3-carboxamide [Duan 2008]; (3S,4S)-1-tert-butyl-N-hydroxy-3-[([4-[(2-methylquinolin-4-yl)methoxy]phenyl]carbonyl)amino]piperidine-4-carboxamide [Duan 2008]; (3S,4S)-1-[2-(dimethylamino)ethyl]-N-hydroxy-3-[([4-[(2-methylquinolin-4-yl)methoxy]phenyl]carbonyl)amino]piperidine-4-carboxamide [Duan 2008]; (3S,4S)-N-hydroxy-3-[([4-[(2-methylquinolin-4-yl)methoxy]phenyl]carbonyl)amino]piperidine-4-carboxamide [Duan 2008]; (3S,4S)-N-hydroxy-3-[([4-[(2-methylquinolin-4-yl)methoxy]phenyl]carbonyl)amino]tetrahydro-2H-pyran-4-carboxamide [Duan 2008]; 2,6-anhydro-3,4,5-trideoxy-1-(hydroxyamino)-3-[([4-[(2-methylquinolin-4-yl)methoxy]phenyl]carbonyl)amino]-D-threo-hexose [Duan 2008]; N-[(1R,2S)-2-(hydroxycarbamoyl)cyclopentyl]-4-[(2-methylquinolin-4-yl)methoxy]benzamide [Duan 2008]; N-[(1S,2R)-2-(hydroxycarbamoyl)cyclopentyl]-4-[(2-methylquinolin-4-yl)methoxy]benzamide [Duan 2008]; N-[2-(hydroxycarbamoyl)cyclobutyl]-4-[(2-methylquinolin-4-yl)methoxy]benzamide [Duan 2008]; (3S)-1-[[4-(but-2-yn-1-yloxy)phenyl]sulfonyl]pyrrolidine-3-thiol [Bandarage 2008]; 2-[[4-(but-2-yn-1-ylamino)phenyl]sulfonyl]ethanethiol [Bandarage 2008]; 2-[[4-(but-2-yn-1-yloxy)phenyl]sulfonyl]ethanethiol [Bandarage 2008]; 2-[[[4-(but-2-yn-1-yloxy)phenyl]sulfonyl](methyl)amino]-N-hydroxyacetamide [Bandarage 2008]; 3-[[4-(but-2-yn-1-ylamino)phenyl]sulfonyl]cyclohexanethiol [Bandarage 2008]; 3-[[4-(but-2-yn-1-ylamino)phenyl]sulfonyl]propane-1-thiol [Bandarage 2008]; 3-[[4-(but-2-yn-1-yloxy)phenyl]sulfonyl]cyclohexanethiol [Bandarage 2008]; 3-[[4-(but-2-yn-1-yloxy)phenyl]sulfonyl]cyclopentanethiol [Bandarage 2008]; 3-[[4-(but-2-yn-1-yloxy)phenyl]sulfonyl]propane-1-thiol [Bandarage 2008]; (3S,4S)-3-[([4-[(2-cyclopropylimidazo[1,2-a]pyridin-3-yl)methyl]phenyl]carbonyl)amino]-N-hydroxytetrahydro-2H-pyran-4-carboxamide [Lu 2008]
Inhibitors (-) in Sus scrofa: (3S,4S)-3-[([4-[(2-ethyl-1H-indol-3-yl)methyl]phenyl]carbonyl)amino]-N-hydroxytetrahydro-2H-pyran-4-carboxamide [Lu 2008]; (3S,4S)-3-[([4-[(2-ethylpyrazolo[1,5-a]pyridin-3-yl)methyl]phenyl]carbonyl)amino]-N-hydroxytetrahydro-2H-pyran-4-carboxamide [Lu 2008]; (3S,4S)-3-[([4-[(2-tert-butylpyrazolo[1,5-a]pyridin-3-yl)methyl]phenyl]carbonyl)amino]-N-hydroxytetrahydro-2H-pyran-4-carboxamide [Lu 2008]; (3S,4S)-N-hydroxy-3-[([4-[(2-methyl-1-benzofuran-3-yl)methyl]phenyl]carbonyl)amino]tetrahydro-2H-pyran-4-carboxamide [Lu 2008]; (3S,4S)-N-hydroxy-3-[([4-[(2-methyl-1H-indol-3-yl)methyl]phenyl]carbonyl)amino]tetrahydro-2H-pyran-4-carboxamide [Lu 2008]; (3S,4S)-N-hydroxy-3-[([4-[(2-methylimidazo[1,2-a]pyridin-3-yl)methyl]phenyl]carbonyl)amino]tetrahydro-2H-pyran-4-carboxamide [Lu 2008]; (3S,4S)-N-hydroxy-3-[[(4-[[2-(1-methylethyl)-1-benzofuran-3-yl]methyl]phenyl)carbonyl]amino]tetrahydro-2H-pyran-4-carboxamide [Lu 2008]; (3S,4S)-N-hydroxy-3-[[(4-[[2-(1-methylethyl)imidazo[1,2-a]pyridin-3-yl]methyl]phenyl)carbonyl]amino]tetrahydro-2H-pyran-4-carboxamide [Lu 2008]; (3S,4S)-N-hydroxy-3-[[(4-[[2-(1-methylethyl)pyrazolo[1,5-a]pyridin-3-yl]methyl]phenyl)carbonyl]amino]tetrahydro-2H-pyran-4-carboxamide [Lu 2008]; (3S,4S)-N-hydroxy-3-[[(4-[[2-(trifluoromethyl)imidazo[1,2-a]pyridin-3-yl]methyl]phenyl)carbonyl]amino]tetrahydro-2H-pyran-4-carboxamide [Lu 2008]; (3S,4S)-N-hydroxy-3-[[(4-[[2-(trifluoromethyl)pyrazolo[1,5-a]pyridin-3-yl]methyl]phenyl)carbonyl]amino]tetrahydro-2H-pyran-4-carboxamide (substance exhibits excellent oral bioavailability in pharmacokinetic studies) [Lu 2008]; (3S,4S)-N-hydroxy-4-[([4-[(2-methyl-1-benzofuran-3-yl)methyl]phenyl]carbonyl)amino]pyrrolidine-3-carboxamide [Lu 2008]; (3S,4S)-N-hydroxy-4-[([4-[(2-methyl-1H-indol-3-yl)methyl]phenyl]carbonyl)amino]-1-prop-2-yn-1-ylpyrrolidine-3-carboxamide [Lu 2008]; (3S,4S)-N-hydroxy-4-[([4-[(2-methyl-1H-indol-3-yl)methyl]phenyl]carbonyl)amino]pyrrolidine-3-carboxamide [Lu 2008]; (3S,4S)-N-hydroxy-4-[[(4-[[2-(1-methylethyl)-1-benzofuran-3-yl]methyl]phenyl)carbonyl]amino]pyrrolidine-3-carboxamide [Lu 2008]; (2R)-N-hydroxy-2-(7-methoxy-1,1-dioxido-4,5-dihydro-1,2,5-benzothiadiazepin-2(3H)-yl)-3-methylbutanamide [Cherney 2003]; methyl (5R)-5-{7-[(3,5-diethoxybenzyl)oxy]-1,1-dioxido-4,5-dihydro-1,2,5-benzothiadiazepin-2(3H)-yl}-6-(hydroxyamino)-6-oxohexanoate [Cherney 2003]; methyl (5R)-5-{7-[(3,5-dimethoxybenzyl)oxy]-1,1-dioxido-4,5-dihydro-1,2,5-benzothiadiazepin-2(3H)-yl}-6-(hydroxyamino)-6-oxohexanoate (human whole blood assay: 31% inhibition) [Cherney 2003]
Inhibitors (-) in Sus scrofa: N-hydroxy-2(R)-(6-methoxy-1,1-dioxo-3,4-dihydro-1H-1-benzo[1,2,4]thiadiazin-2-yl)propionamide [Cherney 2003]; N-hydroxy-2(R)-[2,3,4,5-tetrahydrobenzo[1,2,5-f]-thiadiazepine-1,1-dioxide]propanamide [Cherney 2003]; N-hydroxy-2(R)-[7-(2,6-methylpyridyl-4-methyleneoxy)-2,3,4,5-tetrahydrobenzo[1,2,5-f]thiadiazepine-1,1-dioxide]-propanamide (human whole blood assay: 37% inhibition) [Cherney 2003]; N-hydroxy-2(R)-[7-(2-trifluromethylphenyl)-2,3,4,5-tetrahydrobenzo[1,2,5-f]thiadiazepine-1,1-dioxide]propylamide [Cherney 2003]; N-hydroxy-2(R)-[7-(3,5-dichlorobenzyloxy)-2,3,4,5-tetrahydrobenzo[1,2,5-f]thiadiazepine-1,1-dioxide]propanamide (human whole blood assay: 12% inhibition) [Cherney 2003]; N-hydroxy-2(R)-[7-(3,5-diethoxybenzyloxy)-2,3,4,5-tetrahydrobenzo[1,2,5-f]thiadiazepine-1,1-dioxide]-3-methylbutanamide (human whole blood assay: 17% inhibition) [Cherney 2003]; N-hydroxy-2(R)-[7-(3,5-diethoxybenzyloxy)-2,3,4,5-tetrahydrobenzo[1,2,5-f]thiadiazepine-1,1-dioxide]-4-methoxycarbonylbutanamide (human whole blood assay: 0% inhibition) [Cherney 2003]; N-hydroxy-2(R)-[7-(3,5-diethoxybenzyloxy)-2,3,4,5-tetrahydrobenzo[1,2,5-f]thiadiazepine-1,1-dioxide]propanamide (human whole blood assay: 26% inhibition) [Cherney 2003]; N-hydroxy-2(R)-[7-(3,5-dimethoxybenzyloxy)-2,3,4,5-tetrahydrobenzo[1,2,5-f]thiadiazepine 1,1-dioxide]-6-N-(methanesulfonyl)hexylamide [Cherney 2003]; N-hydroxy-2(R)-[7-(3,5-dimethoxybenzyloxy)-2,3,4,5-tetrahydrobenzo[1,2,5-f]thiadiazepine-1,1-dioxide]-3-methylbutanamide (human whole blood assay: 11% inhibition) [Cherney 2003]; N-hydroxy-2(R)-[7-(3,5-dimethoxybenzyloxy)-2,3,4,5-tetrahydrobenzo[1,2,5-f]thiadiazepine-1,1-dioxide]-4-methoxycarbonylbutanamide (human whole blood assay: 0% inhibition) [Cherney 2003]; N-hydroxy-2(R)-[7-(3,5-dimethoxybenzyloxy)-2,3,4,5-tetrahydrobenzo[1,2,5-f]thiadiazepine-1,1-dioxide]-4-methylpentanamide (human whole blood assay: 16% inhibition) [Cherney 2003]; N-hydroxy-2(R)-[7-(3,5-dimethoxybenzyloxy)-2,3,4,5-tetrahydrobenzo[1,2,5-f]thiadiazepine-1,1-dioxide]-6-aminohexylamidetrifluoroacetic acid salt (human whole blood assay: 3% inhibition) [Cherney 2003]; N-hydroxy-2(R)-[7-(3,5-dimethoxybenzyloxy)-2,3,4,5-tetrahydrobenzo[1,2,5-f]thiadiazepine-1,1-dioxide]-6-N-[(1,1-dimethylethoxy)carbonyl]hexylamide (human whole blood assay: 3% inhibition) [Cherney 2003]; N-hydroxy-2(R)-[7-(3,5-dimethoxybenzyloxy)-2,3,4,5-tetrahydrobenzo[1,2,5-f]thiadiazepine-1,1-dioxide]propanamide [Cherney 2003]; N-hydroxy-2(R)-[7-(3,5-dimethylbenzyloxy)-2,3,4,5-tetrahydrobenzo[1,2,5-f]thiadiazepine-1,1-dioxide]propanamide (human whole blood assay: 2% inhibition) [Cherney 2003]
Inhibitors (-) in Sus scrofa: N-hydroxy-2(R)-[7-(3-nitrophenoxy)-2,3,4,5-tetrahydrobenzo[1,2,5-f]thiadiazepine-1,1-dioxide]propanamide [Cherney 2003]; N-hydroxy-2(R)-[7-(4,5-dimethylthiazolyl-2-methyleneoxy)-2,3,4,5-tetrahydrobenzo[1,2,5-f]thiadiazepine-1,1-dioxide]-3-methylbutanamide (human whole blood assay: 0% inhibition) [Cherney 2003]; N-hydroxy-2(R)-[7-(4-methoxyphenoxy)-2,3,4,5-tetrahydrobenzo[1,2,5-f]thiadiazepine-1,1-dioxide]propanamide [Cherney 2003]; N-hydroxy-2(R)-[7-(4-nitrophenoxy)-2,3,4,5-tetrahydrobenzo[1,2,5-f]thiadiazepine-1,1-dioxide]propanamide [Cherney 2003]; N-hydroxy-2(R)-[7-(4-phenylphenoxy)-2,3,4,5-tetrahydrobenzo[1,2,5-f]thiadiazepine-1,1-dioxide]propanamide [Cherney 2003]; N-hydroxy-2(R)-[7-(4-trifluoromethylphenoxy)-2,3,4,5-tetrahydrobenzo[1,2,5-f]thiadiazepine-1,1-dioxide]propanamide (human whole blood assay: 58% inhibition) [Cherney 2003]; N-hydroxy-2(R)-[7-(N-3,5-dimethylbenzoylamino)-2,3,4,5-tetrahydrobenzo[1,2,5-f]thiadiazepine-1,1-dioxide]-propylamide [Cherney 2003]; N-hydroxy-2(R)-[7-benzyloxy-2,3,4,5-tetrahydrobenzo-[1,2,5-f]thiadiazepine-1,1-dioxide]-4-methylpentanamide (human whole blood assay: 39% inhibition) [Cherney 2003]; N-hydroxy-2(R)-[7-benzyloxy-2,3,4,5-tetrahydrobenzo-[1,2,5-f]thiadiazepine-1,1-dioxide]propanamide (human whole blood assay: 30% inhibition) [Cherney 2003]; N-hydroxy-2(R)-[7-hydroxy-2,3,4,5-tetrahydrobenzo-[1,2,5-f]thiadiazepine-1,1-dioxide]-4-methylpentamide (human whole blood assay: 20% inhibition) [Cherney 2003]; N-hydroxy-2(R)-[7-hydroxy-2,3,4,5-tetrahydrobenzo-[1,2,5-f]thiadiazepine-1,1-dioxide]propanamide (human whole blood assay: 21% inhibition) [Cherney 2003]; N-hydroxy-2(R)-[7-methoxy-2,3,4,5-tetrahydrobenzo-[1,2,5-f]thiadiazepine-1,1-dioxide]propanamide [Cherney 2003]; N-hydroxy-2(R)-[7-N-(3,5-dimethoxymethyleneamino)-2,3,4,5-tetrahydrobenzo[1,2,5-f]thiadiazepine-1,1-dioxide]-4-methylpentamide (human whole blood assay: 3% inhibition) [Cherney 2003]; N-hydroxy-2(R)-[7-phenoxy-2,3,4,5-tetrahydrobenzo-[1,2,5-f]thiadiazepine-1,1-dioxide]propanamide [Cherney 2003]; N-hydroxy-2(R)-[7-phenyl-2,3,4,5-tetrahydrobenzo[1,2,5-f]thiadiazepine-1,1-dioxide]propylamide [Cherney 2003]; N-hydroxy-2-[2,3,4,5-tetrahydrobenzo[1,2,5-f]thiadiazepine-1,1-dioxide]ethanamide [Cherney 2003]; N-hydroxy-2-[7-methoxy-2,3,4,5-tetrahydrobenzo[1,2,5-f]thiadiazepine-1,1-dioxide]ethanamide [Cherney 2003]
Ki in Sus scrofa: 0.000002 mM for 2-[[4-(but-2-yn-1-ylamino)phenyl]sulfonyl]ethanethiol [Bandarage 2008]; 0.0000045 mM for 3-[[4-(but-2-yn-1-ylamino)phenyl]sulfonyl]propane-1-thiol [Bandarage 2008]; 0.000008 mM for 2-[[4-(but-2-yn-1-yloxy)phenyl]sulfonyl]ethanethiol [Bandarage 2008]; 0.00001 mM for 2-[[[4-(but-2-yn-1-yloxy)phenyl]sulfonyl](methyl)amino]-N-hydroxyacetamide [Bandarage 2008]; 0.00001 mM for 3-[[4-(but-2-yn-1-yloxy)phenyl]sulfonyl]propane-1-thiol [Bandarage 2008]; 0.000017 mM for 3-[[4-(but-2-yn-1-ylamino)phenyl]sulfonyl]cyclohexanethiol [Bandarage 2008]; 0.000028 mM for (3S)-1-[[4-(but-2-yn-1-yloxy)phenyl]sulfonyl]pyrrolidine-3-thiol [Bandarage 2008]; 0.00003 mM for 3-[[4-(but-2-yn-1-yloxy)phenyl]sulfonyl]cyclohexanethiol [Bandarage 2008]; 0.00005 mM for 3-[[4-(but-2-yn-1-yloxy)phenyl]sulfonyl]cyclopentanethiol [Bandarage 2008]; 0.000001 mM for (3S,4S)-N-hydroxy-3-[[(4-[[2-(trifluoromethyl)pyrazolo[1,5-a]pyridin-3-yl]methyl]phenyl)carbonyl]amino]tetrahydro-2H-pyran-4-carboxamide [Lu 2008]; 0.000005 mM for N-hydroxy-2(R)-[7-(3,5-dimethoxybenzyloxy)-2,3,4,5-tetrahydrobenzo[1,2,5-f]thiadiazepine 1,1-dioxide]-6-N-(methanesulfonyl)hexylamide [Cherney 2003]; 0.00001 mM for N-hydroxy-2(R)-[7-(3,5-dimethoxybenzyloxy)-2,3,4,5-tetrahydrobenzo[1,2,5-f]thiadiazepine-1,1-dioxide]-3-methylbutanamide [Cherney 2003]; 0.00001 mM for methyl (5R)-5-{7-[(3,5-dimethoxybenzyl)oxy]-1,1-dioxido-4,5-dihydro-1,2,5-benzothiadiazepin-2(3H)-yl}-6-(hydroxyamino)-6-oxohexanoate [Cherney 2003]; 0.000011 mM for N-hydroxy-2(R)-[7-(4-nitrophenoxy)-2,3,4,5-tetrahydrobenzo[1,2,5-f]thiadiazepine-1,1-dioxide]propanamide [Cherney 2003]; 0.000013 mM for methyl (5R)-5-{7-[(3,5-diethoxybenzyl)oxy]-1,1-dioxido-4,5-dihydro-1,2,5-benzothiadiazepin-2(3H)-yl}-6-(hydroxyamino)-6-oxohexanoate [Cherney 2003]; 0.000017 mM for N-hydroxy-2(R)-[7-(3,5-dimethoxybenzyloxy)-2,3,4,5-tetrahydrobenzo[1,2,5-f]thiadiazepine-1,1-dioxide]-4-methylpentanamide [Cherney 2003]; 0.000027 mM for N-hydroxy-2(R)-[7-(3,5-dimethoxybenzyloxy)-2,3,4,5-tetrahydrobenzo[1,2,5-f]thiadiazepine-1,1-dioxide]propanamide [Cherney 2003]; 0.000031 mM for N-hydroxy-2(R)-[7-(3,5-dimethoxybenzyloxy)-2,3,4,5-tetrahydrobenzo[1,2,5-f]thiadiazepine-1,1-dioxide]-6-aminohexylamidetrifluoroacetic acid salt [Cherney 2003]; 0.000051 mM for N-hydroxy-2(R)-[7-(3,5-diethoxybenzyloxy)-2,3,4,5-tetrahydrobenzo[1,2,5-f]thiadiazepine-1,1-dioxide]-3-methylbutanamide [Cherney 2003]; 0.000056 mM for N-hydroxy-2(R)-[7-N-(3,5-dimethoxymethyleneamino)-2,3,4,5-tetrahydrobenzo[1,2,5-f]thiadiazepine-1,1-dioxide]-4-methylpentamide [Cherney 2003]
Ki in Sus scrofa: 0.000071 mM for (2R)-N-hydroxy-2-(7-methoxy-1,1-dioxido-4,5-dihydro-1,2,5-benzothiadiazepin-2(3H)-yl)-3-methylbutanamide [Cherney 2003]; 0.000077 mM for N-hydroxy-2(R)-[7-(3,5-dimethoxybenzyloxy)-2,3,4,5-tetrahydrobenzo[1,2,5-f]thiadiazepine-1,1-dioxide]-6-N-[(1,1-dimethylethoxy)carbonyl]hexylamide [Cherney 2003]; 0.000081 mM for N-hydroxy-2(R)-[7-(3,5-diethoxybenzyloxy)-2,3,4,5-tetrahydrobenzo[1,2,5-f]thiadiazepine-1,1-dioxide]propanamide [Cherney 2003]; 0.000089 mM for N-hydroxy-2(R)-[7-hydroxy-2,3,4,5-tetrahydrobenzo-[1,2,5-f]thiadiazepine-1,1-dioxide]-4-methylpentamide [Cherney 2003]; 0.000129 mM for N-hydroxy-2(R)-[7-(3-nitrophenoxy)-2,3,4,5-tetrahydrobenzo[1,2,5-f]thiadiazepine-1,1-dioxide]propanamide [Cherney 2003]; 0.000153 mM for N-hydroxy-2(R)-[7-(3,5-dichlorobenzyloxy)-2,3,4,5-tetrahydrobenzo[1,2,5-f]thiadiazepine-1,1-dioxide]propanamide [Cherney 2003]; 0.000177 mM for N-hydroxy-2(R)-[7-benzyloxy-2,3,4,5-tetrahydrobenzo-[1,2,5-f]thiadiazepine-1,1-dioxide]-4-methylpentanamide [Cherney 2003]; 0.000177 mM for N-hydroxy-2(R)-[7-(3,5-dimethoxybenzyloxy)-2,3,4,5-tetrahydrobenzo[1,2,5-f]thiadiazepine-1,1-dioxide]-4-methoxycarbonylbutanamide [Cherney 2003]; 0.000229 mM for N-hydroxy-2(R)-[7-(3,5-dimethylbenzyloxy)-2,3,4,5-tetrahydrobenzo[1,2,5-f]thiadiazepine-1,1-dioxide]propanamide [Cherney 2003]; 0.000242 mM for N-hydroxy-2(R)-[7-(3,5-diethoxybenzyloxy)-2,3,4,5-tetrahydrobenzo[1,2,5-f]thiadiazepine-1,1-dioxide]-4-methoxycarbonylbutanamide [Cherney 2003]; 0.000274 mM for N-hydroxy-2(R)-[7-methoxy-2,3,4,5-tetrahydrobenzo-[1,2,5-f]thiadiazepine-1,1-dioxide]propanamide [Cherney 2003]; 0.00029 mM for N-hydroxy-2(R)-[7-(4,5-dimethylthiazolyl-2-methyleneoxy)-2,3,4,5-tetrahydrobenzo[1,2,5-f]thiadiazepine-1,1-dioxide]-3-methylbutanamide [Cherney 2003]; 0.000391 mM for N-hydroxy-2(R)-[7-hydroxy-2,3,4,5-tetrahydrobenzo-[1,2,5-f]thiadiazepine-1,1-dioxide]propanamide [Cherney 2003]; 0.000484 mM for N-hydroxy-2(R)-[2,3,4,5-tetrahydrobenzo[1,2,5-f]-thiadiazepine-1,1-dioxide]propanamide [Cherney 2003]; 0.000544 mM for N-hydroxy-2(R)-[7-(2,6-methylpyridyl-4-methyleneoxy)-2,3,4,5-tetrahydrobenzo[1,2,5-f]thiadiazepine-1,1-dioxide]-propanamide [Cherney 2003]; 0.000621 mM for N-hydroxy-2(R)-[7-(4-methoxyphenoxy)-2,3,4,5-tetrahydrobenzo[1,2,5-f]thiadiazepine-1,1-dioxide]propanamide [Cherney 2003]; 0.000705 mM for N-hydroxy-2(R)-[7-benzyloxy-2,3,4,5-tetrahydrobenzo-[1,2,5-f]thiadiazepine-1,1-dioxide]propanamide [Cherney 2003]; 0.000734 mM for N-hydroxy-2(R)-[7-phenoxy-2,3,4,5-tetrahydrobenzo-[1,2,5-f]thiadiazepine-1,1-dioxide]propanamide [Cherney 2003]
Ki in Sus scrofa: 0.000758 mM for N-hydroxy-2(R)-[7-(4-trifluoromethylphenoxy)-2,3,4,5-tetrahydrobenzo[1,2,5-f]thiadiazepine-1,1-dioxide]propanamide [Cherney 2003]; 0.001 mM for N-hydroxy-2-[2,3,4,5-tetrahydrobenzo[1,2,5-f]thiadiazepine-1,1-dioxide]ethanamide [Cherney 2003]; 0.001 mM for N-hydroxy-2-[7-methoxy-2,3,4,5-tetrahydrobenzo[1,2,5-f]thiadiazepine-1,1-dioxide]ethanamide [Cherney 2003]; 0.001 mM for N-hydroxy-2(R)-[7-(N-3,5-dimethylbenzoylamino)-2,3,4,5-tetrahydrobenzo[1,2,5-f]thiadiazepine-1,1-dioxide]-propylamide (value above) [Cherney 2003]; 0.001 mM for N-hydroxy-2(R)-[7-phenyl-2,3,4,5-tetrahydrobenzo[1,2,5-f]thiadiazepine-1,1-dioxide]propylamide (value above) [Cherney 2003]; 0.001 mM for N-hydroxy-2(R)-[7-(2-trifluromethylphenyl)-2,3,4,5-tetrahydrobenzo[1,2,5-f]thiadiazepine-1,1-dioxide]propylamide (value above) [Cherney 2003]; 0.001 mM for N-hydroxy-2(R)-[7-(4-phenylphenoxy)-2,3,4,5-tetrahydrobenzo[1,2,5-f]thiadiazepine-1,1-dioxide]propanamide (value above) [Cherney 2003]; 0.0031 mM for N-hydroxy-2(R)-(6-methoxy-1,1-dioxo-3,4-dihydro-1H-1-benzo[1,2,4]thiadiazin-2-yl)propionamide [Cherney 2003]
IC50 in Sus scrofa: 0.000081 mM for 5-(4-hexylpiperazin-1-yl)-5-[4-[(2-methylquinolin-4-yl)methoxy]phenyl]pyrimidine-2,4,6(1H,3H,5H)-trione (IC50: 0.000081 mM) [Duan 2005]; 0.000084 mM for 5-[4-[(2-methylquinolin-4-yl)methoxy]phenyl]-5-[4-(2-phenylethyl)piperazin-1-yl]pyrimidine-2,4,6(1H,3H,5H)-trione (IC50: 0.000084 mM) [Duan 2005]; 0.000091 mM for 5-(4-methylpiperazin-1-yl)-5-[4-[(2-methylquinolin-4-yl)methoxy]phenyl]pyrimidine-2,4,6(1H,3H,5H)-trione (IC50: 0.000091 mM) [Duan 2005]; 0.000096 mM for 5-[4-(1-methylethyl)piperazin-1-yl]-5-[4-[(2-methylquinolin-4-yl)methoxy]phenyl]pyrimidine-2,4,6(1H,3H,5H)-trione (IC50: 0.000096 mM) [Duan 2005]; 0.00011 mM for 5-[4-[(2-methylquinolin-4-yl)methoxy]phenyl]-5-[4-(3-phenylpropyl)piperazin-1-yl]pyrimidine-2,4,6(1H,3H,5H)-trione (IC50: 0.00011 mM) [Duan 2005]; 0.00016 mM for 5-[4-(2,2-dimethylpropyl)piperazin-1-yl]-5-[4-[(2-methylquinolin-4-yl)methoxy]phenyl]pyrimidine-2,4,6(1H,3H,5H)-trione (IC50: 0.00016 mM) [Duan 2005]; 0.00016 mM for tert-butyl 4-(5-[4-[(2-methylquinolin-4-yl)methoxy]phenyl]-2,4,6-trioxohexahydropyrimidin-5-yl)piperazine-1-carboxylate (IC50: 0.00016 mM) [Duan 2005]; 0.000195 mM for 5-(4-benzylpiperazin-1-yl)-5-[4-[(2-methylquinolin-4-yl)methoxy]phenyl]pyrimidine-2,4,6(1H,3H,5H)-trione (IC50: 0.000195 mM) [Duan 2005]; 0.000275 mM for 5-[4-[(2-methylquinolin-4-yl)methoxy]phenyl]-5-[4-(methylsulfonyl)piperazin-1-yl]pyrimidine-2,4,6(1H,3H,5H)-trione (IC50: 0.000275 mM) [Duan 2005]; 0.000535 mM for 5-[4-[(2-methylquinolin-4-yl)methoxy]phenyl]-5-(pyridin-3-ylcarbonyl)pyrimidine-2,4,6(1H,3H,5H)-trione (IC50: 0.000535 mM) [Duan 2005]; 0.00054 mM for 5-[4-(2,2-dimethylpropanoyl)piperazin-1-yl]-5-[4-[(2-methylquinolin-4-yl)methoxy]phenyl]pyrimidine-2,4,6(1H,3H,5H)-trione (IC50: 0.00054 mM) [Duan 2005]; 0.00062 mM for 5-(4-acetylpiperazin-1-yl)-5-[4-[(2-methylquinolin-4-yl)methoxy]phenyl]pyrimidine-2,4,6(1H,3H,5H)-trione (IC50: 0.00062 mM) [Duan 2005]; 0.000855 mM for 5-[4-[(2-methylquinolin-4-yl)methoxy]phenyl]-5-piperidin-1-ylpyrimidine-2,4,6(1H,3H,5H)-trione (IC50: 0.000855 mM) [Duan 2005]; 0.00103 mM for 5-methyl-5-[4-[(2-methylquinolin-4-yl)methoxy]phenyl]pyrimidine-2,4,6(1H,3H,5H)-trione (IC50: 0.00103 mM) [Duan 2005, Duan 2006]; 0.0011 mM for 5-[4-[(2-methylquinolin-4-yl)methoxy]phenyl]-5-piperazin-1-ylpyrimidine-2,4,6(1H,3H,5H)-trione (IC50: 0.0011 mM) [Duan 2005]; 0.0028 mM for 5-[4-[(2-methylquinolin-4-yl)methoxy]phenyl]-5-[4-(4-nitrophenyl)piperazin-1-yl]pyrimidine-2,4,6(1H,3H,5H)-trione (IC50: 0.0028 mM) [Duan 2005]
IC50 in Sus scrofa: 0.0037 mM for 5-methyl-5-[4-[(2-methylquinolin-4-yl)methoxy]phenyl]dihydropyrimidine-2,4(1H,3H)-dione (IC50: 0.0037 mM) [Duan 2005]; 0.0047 mM for methyl 4-[4-[(2-methylquinolin-4-yl)methoxy]phenyl]-2,5-dioxoimidazolidine-4-carboxylate (IC50: 0.0047 mM) [Duan 2005]; 0.0073 mM for 1-[4-[(2-methylquinolin-4-yl)methoxy]benzyl]-1,3,5-triazinane-2,4,6-trione (IC50: 0.0073 mM) [Duan 2005]; 0.000002 mM for 4-[(2-methylquinolin-4-yl)methoxy]-N-([5-[4-(methylsulfonyl)piperazin-1-yl]-2,4,6-trioxohexahydropyrimidin-5-yl]methyl)benzamide (IC50: 0.000002 mM) [Duan 2006]; 0.000005 mM for N-[[5-(4-acetylpiperazin-1-yl)-2,4,6-trioxohexahydropyrimidin-5-yl]methyl]-4-[(2-methylquinolin-4-yl)methoxy]benzamide [Duan 2006]; 0.000005 mM for N-[[5-(4-acetylpiperazin-1-yl)-2,4,6-trioxohexahydropyrimidin-5-yl]methyl]-4-[(2-methylquinolin-4-yl)methoxy]benzamide (IC50: 0.000005 mM) [Duan 2006]; 0.000007 mM for N-([5-[4-(1-methylethyl)piperazin-1-yl]-2,4,6-trioxohexahydropyrimidin-5-yl]methyl)-4-[(2-methylquinolin-4-yl)methoxy]benzamide [Duan 2006]; 0.000007 mM for N-([5-[4-(1-methylethyl)piperazin-1-yl]-2,4,6-trioxohexahydropyrimidin-5-yl]methyl)-4-[(2-methylquinolin-4-yl)methoxy]benzamide (IC50: 0.000007 mM) [Duan 2006]; 0.00001 mM for 4-[(2-methylquinolin-4-yl)methoxy]-N-([2,4,6-trioxo-5-[4-(pyridin-3-ylcarbonyl)piperazin-1-yl]hexahydropyrimidin-5-yl]methyl)benzamide (IC50: 0.00001 mM) [Duan 2006]; 0.000013 mM for tert-butyl (5-[[([4-[(2-methylquinolin-4-yl)methoxy]phenyl]carbonyl)amino]methyl]-2,4,6-trioxohexahydropyrimidin-5-yl)carbamate [Duan 2006]; 0.000013 mM for tert-butyl (5-[[([4-[(2-methylquinolin-4-yl)methoxy]phenyl]carbonyl)amino]methyl]-2,4,6-trioxohexahydropyrimidin-5-yl)carbamate (IC50: 0.000013 mM) [Duan 2006]; 0.000013 mM for N-([5-[1-(2,2-dimethylpropanoyl)piperidin-4-yl]-2,4,6-trioxohexahydropyrimidin-5-yl]methyl)-4-[(2-methylquinolin-4-yl)methoxy]benzamide (IC50: 0.000013 mM) [Duan 2006]; 0.000014 mM for 4-[(2-methylquinolin-4-yl)methoxy]-N-[[2,4,6-trioxo-5-(4-phenylpiperazin-1-yl)hexahydropyrimidin-5-yl]methyl]benzamide [Duan 2006]; 0.000014 mM for N-[[5-(4-benzylpiperazin-1-yl)-2,4,6-trioxohexahydropyrimidin-5-yl]methyl]-4-[(2-methylquinolin-4-yl)methoxy]benzamide (IC50: 0.000014 mM) [Duan 2006]; 0.000016 mM for N-[(5-ethyl-2,4,6-trioxohexahydropyrimidin-5-yl)methyl]-4-[(2-methylquinolin-4-yl)methoxy]benzamide [Duan 2006]; 0.000016 mM for N-[(5-ethyl-2,4,6-trioxohexahydropyrimidin-5-yl)methyl]-4-[(2-methylquinolin-4-yl)methoxy]benzamide (IC50: 0.000016 mM) [Duan 2006]

Enzyme: EC 3.4.24.86: ADAM 17 endopeptidase.

References:
[Duan 2005] Duan, J.J.; Lu, Z.; Wasserman, Z.R.; Liu, R.; Covington, M.B.; Decicco, C.P. Non-hydroxamate 5-phenylpyrimidine-2,4,6-trione derivatives as selective inhibitors of tumor necrosis factor-alpha converting enzyme (2005), Bioorg. Med. Chem. Lett., 15, 2970-2973.
[Duan 2006] Duan, J.J.; Chen, L.; Lu, Z.; Jiang, B.; Asakawa, N.; Sheppeck, J.E.; Liu, R.Q.; Covington, M.B.; Pitts, W.; Kim, S.H.; Decicco, C.P. Discovery of low nanomolar non-hydroxamate inhibitors of tumor necrosis factor-alpha converting enzyme (TACE) (2006), Bioorg. Med. Chem. Lett., 17, 266-271.
[Sheppeck 2007] Sheppeck, J.E.; Gilmore, J.L.; Yang, A.; Chen, X.; Xue, C.; Roderick, J.; Liu, R.; Covington, M.B.; Decicco, C.P.; Duan, J.J. Discovery of novel hydantoins as selective non-hydroxamate inhibitors of tumor necrosis factor-alpha converting enzyme (TACE) (2007), Bioorg. Med. Chem. Lett., 17, 1413-1417.
[Chen 2007] Chen, X.; Ghavimi, B.; Corbett, R.L.; Xue, C.; Liu, R.; Covington, M.B.; Qian, M.; Vaddi, K.G.; Christ, D.D.; Hartman, K.D.; Ribadeneira, M.D.; Trzaskos, J.M.; Newton, R.C.; Decicco, C.P.; Duan, J.J. A new 4-(2-methylquinolin-4-ylmethyl)phenyl P1 group for the beta-amino hydroxamic acid derived TACE inhibitors (2007), Bioorg. Med. Chem. Lett., 17, 1865-1870.
[Ott 2008] Ott, G.R.; Asakawa, N.; Liu, R.; Covington, M.B.; Qian, M.; Vaddi, K.; Newton, R.C.; Trzaskos, J.M.; Christ, D.D.; Galya, L.; Scholz, T.; Marshall, W.; Duan, J.J. alpha,beta-cyclic-beta-Benzamido hydroxamic acids: Novel oxaspiro[4.4]nonane templates for the discovery of potent, selective, orally bioavailable inhibitors of tumor necrosis factor-alpha converting enzyme (TACE) (2008), Bioorg. Med. Chem. Lett., 18, 1288-1292.
[Duan 2008] Duan, J.J.; Chen, L.; Lu, Z.; Xue, C.; Liu, R.; Covington, M.B.; Qian, M.; Wasserman, Z.R.; Vaddi, K.; Christ, D.D.; Trzaskos, J.M.; Newton, R.C.; Decicco, C.P. Discovery of beta-benzamido hydroxamic acids as potent, selective, and orally bioavailable TACE inhibitors (2008), Bioorg. Med. Chem. Lett., 18, 241-246.
[Bandarage 2008] Bandarage, U.K.; Wang, T.; Come, J.H.; Perola, E.; Wei, Y.; Rao, B.G. Novel thiol-based TACE inhibitors. Part 2: Rational design, synthesis, and SAR of thiol-containing aryl sulfones (2008), Bioorg. Med. Chem. Lett., 18, 44-48.
[Lu 2008] Lu, Z.; Ott, G.R.; Anand, R.; Liu, R.Q.; Covington, M.B.; Vaddi, K.; Qian, M.; Newton, R.C.; Christ, D.D.; Trzaskos, J.; Duan, J.J. Potent, selective, orally bioavailable inhibitors of tumor necrosis factor-alpha converting enzyme (TACE): discovery of indole, benzofuran, imidazopyridine and pyrazolopyridine P1 substituents (2008), Bioorg. Med. Chem. Lett., 18, 1958-1962.
[Cherney 2003] Cherney, R.J.; Duan, J.J.; Voss, M.E.; Chen, L.; Wang, L.; Meyer,D.T.; Wasserman, Z.R.; Hardman, K.D.; Liu, R.Q.; Covington, M.B.; Qian, M.; Mandlekar, S.; Christ, D.; Trzaskos, J.M.; Newton, R.C.; Magolda, R.L.; Wexler, R.R.; Decicco, C.P. Design, synthesis, and evaluation of benzothiadiazepine hydroxamates as selective tumor necrosis factor-alpha converting enzyme inhibitors (2003), J. Med. Chem., 46, 1811-1823.